hydrogen sulfide:L-aspartate-4-semialdehyde sulfurtransferase
KEGG reaction R12505

## Equation
Hydrogen sulfide + L-Aspartate 4-semialdehyde + 2 Reduced ferredoxin + 2 H+ <=> L-Homocysteine + H2O + 2 Oxidized ferredoxin

## Compounds
H2O (C00001, H2O)
H+ (C00080, H)
Reduced ferredoxin (C00138)
Oxidized ferredoxin (C00139)
L-Homocysteine (C00155, C4H9NO2S)
Hydrogen sulfide (C00283, H2S)
L-Aspartate 4-semialdehyde (C00441, C4H7NO3)

## Substrate-product pairs
L-Homocysteine / L-Aspartate 4-semialdehyde (RC02444)
L-Homocysteine / Hydrogen sulfide (RC02814)

## Pathways
Cysteine and methionine metabolism (map00270)
Metabolic pathways (map01100)

## Enzymes
L-aspartate semialdehyde sulfurtransferase (EC 2.8.1.16)

## Orthologs
L-aspartate semialdehyde sulfurtransferase (K23975)
L-aspartate semialdehyde sulfurtransferase ferredoxin (K23976)
